Pathway: selenocysteinyl-tRNA(Sec) biosynthesis
Organism: Cronobacter sakazakii (strain ATCC BAA-894) (Enterobacter sakazakii)

Class: Aminoacyl-tRNA biosynthesis

Sub-pathway: L-seryl-tRNA(Sec) from L-serine and tRNA(Sec)
Step 1 of 1: Serine--tRNA ligase, gene serS (ESA_02446), UniProt A7MER7, EC 6.1.1.11
  tRNA(Ser) + L-serine + ATP = L-seryl-tRNA(Ser) + AMP + diphosphate + H(+) [RHEA:12292]
  tRNA(Sec) + L-serine + ATP = L-seryl-tRNA(Sec) + AMP + diphosphate + H(+) [RHEA:42580]
  Location: Cytoplasm
  Function: Catalyzes the attachment of serine to tRNA(Ser). Is also able to aminoacylate tRNA(Sec) with serine, to form the misacylated tRNA L-seryl-tRNA(Sec), which will be further converted into selenocysteinyl-tRNA(Sec).
  Evidence for the pathway: by sequence model
